conserved hypothetical protein (PA5492); also called ysxC; yihA

Organism: Pseudomonas aeruginosa PAO1
Location: Unknown
General function: barrier septum assembly
Specific function: GTP binding